Ortholog: ribulose-phosphate 3-epimerase
KEGG ortholog K01783
Symbol: rpe, RPE
EC: 5.1.3.1

[Reactions catalysed]
* D-Ribulose 5-phosphate <=> D-Xylulose 5-phosphate (R01529)

[Pathways]
* Pentose phosphate pathway (map00030)
* Pentose and glucuronate interconversions (map00040)
* Carbon fixation in photosynthetic organisms (map00710)
* Metabolic pathways (map01100)
* Biosynthesis of secondary metabolites (map01110)
* Microbial metabolism in diverse environments (map01120)
* Carbon metabolism (map01200)
* Biosynthesis of amino acids (map01230)

[Modules]
* Pentose phosphate pathway (Pentose phosphate cycle) (M00004)
* Pentose phosphate pathway, non-oxidative phase, fructose-6P => ribose-5P (M00007)
* Reductive pentose phosphate cycle (Calvin cycle) (M00165)

[Functional classification]
* Enzymes > 5. Isomerases > 5.1  Racemases and epimerases > 5.1.3  Acting on carbohydrates and derivatives > 5.1.3.1  ribulose-phosphate 3-epimerase

[Genes in model organisms]
* Homo sapiens (human): RPE, RPEL1
* Mus musculus (house mouse): Rpe
* Drosophila melanogaster (fruit fly): Rpe
* Caenorhabditis elegans (nematode): F08F8.7
* Saccharomyces cerevisiae (budding yeast): RPE1
* Arabidopsis thaliana (thale cress): AT1G63290, AT3G01850, RPE
* Escherichia coli K-12 MG1655: rpe
* Bacillus subtilis subsp. subtilis 168: rpe
* Rattus norvegicus (rat): Rpe
* Danio rerio (zebrafish): rpe
* Schizosaccharomyces pombe (fission yeast): rpe1
* Oryza sativa japonica (Japanese rice): OsJ_09567, PPE
* Mycobacterium tuberculosis H37Rv: rpe
* Pseudomonas aeruginosa PAO1: rpe
* Synechocystis sp. PCC 6803: cfxE

[Cross-references]
* COG: COG0036
* GO: 0004750

[References]
* Favery B et al. RPE, a plant gene involved in early developmental steps of nematode feeding cells. EMBO J 17:6799-811 (1998) PMID:9843485
